Brucella abortus lipopolysaccharide biosynthesis (final steps)

Organisms with evidence: not recorded in this copy
Source: MetaCyc
The source copy stores no step order; order and directions below are inferred from shared metabolites.

Identifier: PWY2B4Q-9
Pathway class: Lipopolysaccharide Biosynthesis (Final Steps)
Expected taxonomic range: Brucella/Ochrobactrum group

Reaction steps:
1. Brucella abortus O antigen (A form) + lipid A-core oligosaccharide (Brucella) => lipopolysaccharide (Brucella abortus) + di-trans,octa-cis-undecaprenyl diphosphate + H+ (EC 2.3.1.-; RXN-22509)
   enzyme: O-antigen ligase, gene not recorded
2. reaction without a stored equation (TRANS-RXN2B4Q-128)
